Regulon: Daci_3836 regulon
Organism: Verminephrobacter eiseniae EF01-2
Source: RegPrecise 3
Regulator type: Transcription factor
Size: 10 genes in 2 operons
Method: comparative genomics reconstruction; positions are relative to the first gene's start codon
Regulator family: GntR/Others
Regulator locus tag: Veis_0841
Regulog: Daci_3836 - Comamonadaceae

Regulated operons:
- Lcho_3026-Lcho_3025-Lcho_3024-Lcho_3023-Lcho_3022-Daci_3836. Site: TCTTGAATACAAGA at -76 (score 5.2). Genes: Lcho_3026 (Veis_0836): ABC transporter, periplasmic ligand binding protein, Bmp family; Lcho_3025 (Veis_0837): ABC transporter, permease protein; Lcho_3024 (Veis_0838): ABC transporter, permease protein; Lcho_3023 (Veis_0839): Isochorismatase hydrolase (EC 3.3.2.1); Lcho_3022 (Veis_0840): ABC transporter ATP-binding protein; Daci_3836 (Veis_0841): Transcriptional regulator, GntR family.
- uahA-Vapar_0266-Vapar_0267-Vapar_0268. Site: GCTGGGATACAAGA at -47 (score 4.8). Genes: uahA (Veis_0832): Allophanate hydrolase (EC 3.5.1.54); Vapar_0266 (Veis_0833): ABC transporter substrate binding protein, periplasmic component; Vapar_0267 (Veis_0834): ABC transporter, permease protein; Vapar_0268 (Veis_0835): ABC transporter ATP-binding protein.
